RHEA:38279: succinyl-CoA--D-citramalate CoA-transferase

Enzyme classification: EC 2.8.3.20, succinyl-CoA--D-citramalate CoA-transferase
Equation: (3R)-citramalate + succinyl-CoA = (3R)-citramalyl-CoA + succinate
Left side:
- (3R)-citramalate [D-citramalate(2−)]: CHEBI:30934; formula C5H6O5, charge -2; SMILES C[C@@](O)(CC(=O)[O-])C(=O)[O-]
- succinyl-CoA [succinyl-CoA(5−)]: CHEBI:57292; formula C25H35N7O19P3S, charge -5; SMILES CC(C)(COP(=O)([O-])OP(=O)([O-])OC[C@H]1O[C@@H](n2cnc3c(N)ncnc32)[C@H](O)[C@@H]1OP(=O)([O-])[O-])[C@@H](O)C(=O)NCCC(=O)NCCSC(=O)CCC(=O)[O-]
Right side:
- (3R)-citramalyl-CoA [(3R)-citramalyl-CoA(5−)]: CHEBI:75637; formula C26H37N7O20P3S, charge -5; SMILES CC(C)(COP(=O)([O-])OP(=O)([O-])OC[C@H]1O[C@@H](n2cnc3c(N)ncnc32)[C@H](O)[C@@H]1OP(=O)([O-])[O-])[C@@H](O)C(=O)NCCC(=O)NCCSC(=O)C[C@@](C)(O)C(=O)[O-]
- succinate [succinate(2−)]: CHEBI:30031; formula C4H4O4, charge -2; SMILES O=C([O-])CCC(=O)[O-]
Reaction SMILES (left to right): C[C@@](O)(CC(=O)[O-])C(=O)[O-].CC(C)(COP(=O)([O-])OP(=O)([O-])OC[C@H]1O[C@@H](N2C=NC3=C2N=CN=C3N)[C@H](O)[C@@H]1OP(=O)([O-])[O-])[C@@H](O)C(=O)NCCC(=O)NCCSC(=O)CCC(=O)[O-]>>CC(C)(COP(=O)([O-])OP(=O)([O-])OC[C@H]1O[C@@H](N2C=NC3=C2N=CN=C3N)[C@H](O)[C@@H]1OP(=O)([O-])[O-])[C@@H](O)C(=O)NCCC(=O)NCCSC(=O)C[C@@](C)(O)C(=O)[O-].O=C([O-])CCC(=O)[O-]
Status: approved, chemically balanced.
Gene Ontology function: GO:0043961 succinyl-CoA:(R)-citramalate CoA-transferase activity
Cross-references: KEGG R10640; MetaCyc RXN-8966
Specific form of: 

Enzymes curated in Swiss-Prot (1 proteins, 1 organisms):
- Chloroflexus aurantiacus (strain ATCC 29366 / DSM 635 / J-10-fl): Caur_2266, Succinyl-CoA--D-citramalate CoA-transferase (A9WGE3)

Literature: PMID:16952935
